Isobutyryl-CoA dehydrogenase, mitochondrial (ACAD8, UniProt Q9UKU7)

Organism: Homo sapiens
Cofactors: FAD
EC: 1.3.99.-

Function:
Has very high activity toward isobutyryl-CoA. Is an isobutyryl-CoA dehydrogenase that functions in valine catabolism. Plays a role in transcriptional coactivation within the ARC complex.

Reactions catalysed:
Isobutyryl-CoA => Methacrylyl-CoA
Isovaleryl-CoA + electron-transfer flavoprotein => 3-Methylcrotonyl-CoA + Reduced electron-transfer flavoprotein
Isobutyryl-CoA + electron-transfer flavoprotein => Methacrylyl-CoA + Reduced electron-transfer flavoprotein